dihydropapaverine (cpd35146) in ModelSEED biochemistry

formula C20H24NO4, charge 1, mass 341.406; SMILES COc1ccc(C[C@@H]2[NH2+]C=Cc3cc(OC)c(OC)cc32)cc1OC; InChIKey BWRURUOKCJLFSV-INIZCTEOSA-O

MetaCyc CPD-15800

Formed in:
- Acceptor + (S)-tetrahydropapaverine <=> H+ + Donor-H2 + dihydropapaverine (rxn45436)
Consumed in:
- Acceptor + dihydropapaverine <=> Papaverine + Donor-H2 (rxn45434)